Pathway figure: Dynamics of BMP Signaling in Limb Bud Mesenchyme and Polydactyly
Paper: Dynamics of BMP Signaling in Limb Bud Mesenchyme and Polydactyly. Jacqueline L. Norrie, et al. Dev Biol. ;393(2):270-281. PMC4143117, Figure 7
Possible Homo sapiens genes, matched automatically to the figure's text: SOX9, COL9A1, COL2A1

Caption: (A) Under wild type conditions, increasing levels of BMP activity over development promote differentiation (chondrogenesis) and suppress proliferation. During this time, normal levels of FGFs promote proliferation by amplifying Shh and Wnt signaling (represented as ‘additional factors’), until their downregulation at the end of limb specification. When BMP levels are reduced in RG hindlimbs, there is a delay in chondrogenic differentiation. FGF levels persist after they are normally downregulated. This maintains the high level of proliferation seen in earlier limb mesoderm and inhibits normal apoptotic domains. Maintaining proliferation inhibits Sox9 expression and entry into a chondrogenic pathway and independently inhibits later chondrogenic differentiation. (B) Gene regulatory network underlying digit chondrogenesis. Threshold levels of BMPs activate Sox9 in a dose-dependent fashion through Smads in a direct or indirect fashion (dashed lines). SOX9, in turn, activates markers of differentiated chondrocytes. Amplified FGFs inhibit chondrogenesis both repressing differentiation genes in a parallel pathway by regulating a repressor.
